Organism: Homo sapiens
Source: DisGeNet, disease

Members (4):
EYA1, SIX1, SIX5, TFAP2A

Category: Branchiootorenal Syndrome 2